microRNA: hsa-miR-3151-3p
Species: Homo sapiens
Database: miRTarBase
Content: experimentally tested microRNA to target interactions; genes are those of the organism named

Weak evidence from HITS-CLIP, PMID 19536157 (1):
- VMA12 (vacuolar ATPase assembly factor VMA12)

Weak evidence from HITS-CLIP, PMID 22927820 (1):
MTRNR2L10

Weak evidence from HITS-CLIP, PMID 23313552 (3):
- NRIP1 (nuclear receptor interacting protein 1)
- HUNK (hormonally up-regulated Neu-associated kinase)
- MICB (MHC class I polypeptide-related sequence B)

Weak evidence from HITS-CLIP, PMID 23824327 (10):
- CLCN7 (Cl-/H+ antiporter 7)
- PNRC1 (proline rich nuclear receptor coactivator 1)
- SLC5A8 (solute carrier family 5 member 8)
- KLHL14 (kelch like family member 14)
- NOS1AP (nitric oxide synthase 1 adaptor protein)
- UGT8 (UDP glycosyltransferase 8)
- ELK1 (ETS transcription factor ELK1)
- PRSS21 (serine protease 21)
- DNAAF10 (dynein axonemal assembly factor 10)
- TRIM10 (tripartite motif containing 10)

Weak evidence from PAR-CLIP, PMID 20371350 (4):
- RFC5 (replication factor C subunit 5)
- RPL7L1 (ribosomal protein L7 like 1)
- MTRNR2L1 (MT-RNR2 like 1 (pseudogene))
- CEBPG (CCAAT enhancer binding protein gamma)

Weak evidence from PAR-CLIP, PMID 21572407 (5):
ARHGAP12, CFL2, HOXA3, MIS18A, NUCKS1

Weak evidence from PAR-CLIP, PMID 22012620 (3):
ADD2, CASP16P, SIX4

Weak evidence from PAR-CLIP, PMID 22100165 (1):
- PIP5K1A (phosphatidylinositol-4-phosphate 5-kinase type 1 alpha)

Weak evidence from PAR-CLIP, PMID 23446348 (3):
MTRNR2L3 USP9X OSBPL3

Weak evidence from PAR-CLIP, PMID 23592263 (3):
CORO7, MRPS27, MYL9

Weak evidence from PAR-CLIP, PMID 26701625 (4):
- ELFN2 (extracellular leucine rich repeat and fibronectin type III domain containing 2)
- POTEG (POTE ankyrin domain family member G)
- POTEM (POTE ankyrin domain family member M)
- RTL10 (retrotransposon Gag like 10)

Weak evidence from PAR-CLIP, PMID 27292025 (1):
AFG2A
